Elements
Homo sapiens, Comparative Toxicogenomics Database, MeSH D004602

Effects on cell and tissue processes:
- [Elements results in increased abundance of Arsenic] which results in increased positive regulation of tumor necrosis factor production, in Serum (PMID 31652851)
- [Elements results in increased abundance of Cadmium] which results in increased positive regulation of tumor necrosis factor production, in Serum (PMID 31652851)
- [Elements results in increased abundance of Cobalt] which results in increased positive regulation of tumor necrosis factor production, in Serum (PMID 31652851)
- [Elements results in increased abundance of Copper] which results in increased positive regulation of tumor necrosis factor production, in Serum (PMID 31652851)
- [Elements results in increased abundance of Lead] which results in increased positive regulation of tumor necrosis factor production, in Serum (PMID 31652851)
- [Elements results in increased abundance of Selenium] which results in increased positive regulation of tumor necrosis factor production, in Serum (PMID 31652851)
- [Elements results in increased abundance of Zinc] which results in increased positive regulation of tumor necrosis factor production, in Serum (PMID 31652851)
- TNF gene SNP affects the reaction [[Elements results in increased abundance of Arsenic] which affects regulation of tumor necrosis factor production], in Serum (PMID 31652851)
- TNF gene SNP affects the reaction [[Elements results in increased abundance of Cadmium] which affects regulation of tumor necrosis factor production], in Serum (PMID 31652851)
- TNF gene SNP affects the reaction [[Elements results in increased abundance of Cobalt] which affects regulation of tumor necrosis factor production], in Serum (PMID 31652851)
- TNF gene SNP affects the reaction [[Elements results in increased abundance of Copper] which affects regulation of tumor necrosis factor production], in Serum (PMID 31652851)
- TNF gene SNP affects the reaction [[Elements results in increased abundance of Lead] which affects regulation of tumor necrosis factor production], in Serum (PMID 31652851)
- TNF gene SNP affects the reaction [[Elements results in increased abundance of Selenium] which affects regulation of tumor necrosis factor production], in Serum (PMID 31652851)
- TNF gene SNP affects the reaction [[Elements results in increased abundance of Zinc] which affects regulation of tumor necrosis factor production], in Serum (PMID 31652851)
